Mercury
Caenorhabditis elegans, Comparative Toxicogenomics Database, MeSH D008628

Mercury results in increased activity of promoter:
- cep-1, ctl-2, cyp-29A2, cyp-34A9, cyp-35A2, elt-2, gpx-5, gpx-6, gst-1, gst-4, hsf-1, hsp-16.1, hsp-16.2, hsp-3, hsp-6, hsp-60, hsp-70, mtl-1, mtl-2, skn-1, sod-1, sod-3, sod-4 (PMID 22037694)

Interactions in context:
- Mercury inhibits the reaction [AQP-8 protein binds to ERM-1 protein] (PMID 23334498)
- Mercury inhibits the reaction [AQP-8 protein results in increased transport of Water] (PMID 23334498)

Effects on cell and tissue processes:
- Mercury affects meiotic chromosome separation (PMID 30763314)
